Causal activity model. Organism: Homo sapiens.

1. protein serine/threonine kinase activity, enabled by TBK1 [direct assay: PMID 25636800]
   input: STING1 [PMID 25636800]
   occurs in: cytosol [PMID 21813773]
   part of: activation of innate immune response [PMID 25636800]
   directly positively regulates (+) step 2 (STING1 signaling adaptor activity) [direct assay: PMID 25636800]

2. signaling adaptor activity, enabled by STING1 [direct assay: PMID 25636800]
   input: IRF3 [PMID 25636800]; TBK1 [PMID 25636800]
   occurs in: endoplasmic reticulum-Golgi intermediate compartment membrane [PMID 32690950]
   part of: cGAS/STING signaling pathway [PMID 25636800]
   small-molecule activator (+): 2'-3'-cGAMP(2-)
   directly positively regulates (+) step 3 (TBK1 protein serine/threonine kinase activity) [direct assay: PMID 25636800]

3. protein serine/threonine kinase activity, enabled by TBK1 [direct assay: PMID 25636800]
   input: IRF3 [PMID 25636800]
   occurs in: cytosol [PMID 21813773]
   part of: positive regulation of type I interferon production [PMID 25636800]

4. double-stranded DNA binding, enabled by BANF1 [direct assay: PMID 32792394]
   occurs in: nucleus [PMID 18005698]
   part of: negative regulation of cGAS/STING signaling pathway [PMID 32792394]
   removes input for (-) step 5 (CGAS double-stranded DNA binding) [direct assay: PMID 32792394]

5. double-stranded DNA binding, enabled by CGAS [direct assay: PMID 32911482, PMID 32912999]
   occurs in: nucleus [PMID 31544964]
   part of: cGAS/STING signaling pathway [PMID 32911482, PMID 32912999]
   directly positively regulates (+) step 6 (CGAS molecular condensate scaffold activity) [direct assay: PMID 32911482, PMID 32912999]

6. molecular condensate scaffold activity, enabled by CGAS [direct assay: PMID 32911482, PMID 32912999]
   occurs in: nucleus [PMID 31544964]
   part of: cGAS/STING signaling pathway [PMID 32911482, PMID 32912999]
   directly positively regulates (+) step 7 (CGAS 2',3'-cyclic GMP-AMP synthase activity) [direct assay: PMID 30842659, PMID 30842662]

7. 2',3'-cyclic GMP-AMP synthase activity, enabled by CGAS [direct assay: PMID 32911482, PMID 32912999]
   occurs in: nucleus [PMID 31544964]
   output: 2'-3'-cGAMP(2-) [PMID 32911482]
   part of: cGAS/STING signaling pathway [PMID 32911482, PMID 32912999]

Gene products: BANF1, CGAS, IRF3, STING1, TBK1

Model: Inhibition of cGAS-STING signaling in the nucleus by BANF1 (Human)